BASC (Ab 80) complex (BRCA1-associated genome surveillance complex)

Organism: Homo sapiens

Subunits:
Bloom syndrome protein (BLM, UniProt P54132), EC 3.6.4.12. Participates in DNA replication and repair. Exhibits a magnesium-dependent ATP-dependent DNA-helicase activity that unwinds single- and double-stranded DNA in a 3'-5' direction. Involved in 5'-end resection of DNA during double-strand break (DSB) repair: unwinds DNA and recruits DNA2 which mediates the cleavage of 5'-ssDNA.
Breast cancer type 1 susceptibility protein (BRCA1, UniProt P38398), EC 6.3.2.-. E3 ubiquitin-protein ligase that specifically mediates the formation of 'Lys-6'-linked polyubiquitin chains and plays a central role in DNA repair by facilitating cellular responses to DNA damage. It is unclear whether it also mediates the formation of other types of polyubiquitin chains. The E3 ubiquitin-protein ligase activity is required for its tumor suppressor function. The BRCA1-BARD1 heterodimer coordinates a diverse range of cellular pathways such as DNA damage repair, ubiquitination and transcriptional regulation to maintain genomic stability. Regulates centrosomal microtubule nucleation. Required for normal cell cycle progression from G2 to mitosis. Required for appropriate cell cycle arrests after ionizing irradiation in both the S-phase and the G2 phase of the cell cycle. Involved in transcriptional regulation of P21 in response to DNA damage. Required for FANCD2 targeting to sites of DNA damage. May function as a transcriptional regulator. Inhibits lipid synthesis by binding to inactive phosphorylated ACACA and preventing its dephosphorylation. Contributes to homologous recombination repair (HRR) via its direct interaction with PALB2, fine-tunes recombinational repair partly through its modulatory role in the PALB2-dependent loading of BRCA2-RAD51 repair machinery at DNA breaks. Component of the BRCA1-RBBP8 complex which regulates CHEK1 activation and controls cell cycle G2/M checkpoints on DNA damage via BRCA1-mediated ubiquitination of RBBP8.
DNA mismatch repair protein Mlh1 (MLH1, UniProt P40692). Heterodimerizes with PMS2 to form MutL alpha, a component of the post-replicative DNA mismatch repair system (MMR). DNA repair is initiated by MutS alpha (MSH2-MSH6) or MutS beta (MSH2-MSH6) binding to a dsDNA mismatch, then MutL alpha is recruited to the heteroduplex. Assembly of the MutL-MutS-heteroduplex ternary complex in presence of RFC and PCNA is sufficient to activate endonuclease activity of PMS2. It introduces single-strand breaks near the mismatch and thus generates new entry points for the exonuclease EXO1 to degrade the strand containing the mismatch. DNA methylation would prevent cleavage and therefore assure that only the newly mutated DNA strand is going to be corrected. MutL alpha (MLH1-PMS2) interacts physically with the clamp loader subunits of DNA polymerase III, suggesting that it may play a role to recruit the DNA polymerase III to the site of the MMR. Also implicated in DNA damage signaling, a process which induces cell cycle arrest and can lead to apoptosis in case of major DNA damages. Heterodimerizes with MLH3 to form MutL gamma which plays a role in meiosis.
DNA mismatch repair protein Msh2 (MSH2, UniProt P43246). Component of the post-replicative DNA mismatch repair system (MMR). Forms two different heterodimers: MutS alpha (MSH2-MSH6 heterodimer) and MutS beta (MSH2-MSH3 heterodimer) which binds to DNA mismatches thereby initiating DNA repair. When bound, heterodimers bend the DNA helix and shields approximately 20 base pairs. MutS alpha recognizes single base mismatches and dinucleotide insertion-deletion loops (IDL) in the DNA. MutS beta recognizes larger insertion-deletion loops up to 13 nucleotides long. After mismatch binding, MutS alpha or beta forms a ternary complex with the MutL alpha heterodimer, which is thought to be responsible for directing the downstream MMR events, including strand discrimination, excision, and resynthesis. ATP binding and hydrolysis play a pivotal role in mismatch repair functions. The ATPase activity associated with MutS alpha regulates binding similar to a molecular switch: mismatched DNA provokes ADP-->ATP exchange, resulting in a discernible conformational transition that converts MutS alpha into a sliding clamp capable of hydrolysis-independent diffusion along the DNA backbone. This transition is crucial for mismatch repair. MutS alpha may also play a role in DNA homologous recombination repair. In melanocytes may modulate both UV-B-induced cell cycle regulation and apoptosis.
DNA mismatch repair protein Msh6 (MSH6, UniProt P52701). Component of the post-replicative DNA mismatch repair system (MMR). Heterodimerizes with MSH2 to form MutS alpha, which binds to DNA mismatches thereby initiating DNA repair. When bound, MutS alpha bends the DNA helix and shields approximately 20 base pairs, and recognizes single base mismatches and dinucleotide insertion-deletion loops (IDL) in the DNA. After mismatch binding, forms a ternary complex with the MutL alpha heterodimer, which is thought to be responsible for directing the downstream MMR events, including strand discrimination, excision, and resynthesis. ATP binding and hydrolysis play a pivotal role in mismatch repair functions. The ATPase activity associated with MutS alpha regulates binding similar to a molecular switch: mismatched DNA provokes ADP-->ATP exchange, resulting in a discernible conformational transition that converts MutS alpha into a sliding clamp capable of hydrolysis-independent diffusion along the DNA backbone. This transition is crucial for mismatch repair. MutS alpha may also play a role in DNA homologous recombination repair. Recruited on chromatin in G1 and early S phase via its PWWP domain that specifically binds trimethylated 'Lys-36' of histone H3 (H3K36me3): early recruitment to chromatin to be replicated allowing a quick identification of mismatch repair to initiate the DNA mismatch repair reaction.
Replication factor C subunit 1 (RFC1, UniProt P35251)
Replication factor C subunit 2 (RFC2, UniProt P35250). The elongation of primed DNA templates by DNA polymerase delta and epsilon requires the action of the accessory proteins proliferating cell nuclear antigen (PCNA) and activator 1. This subunit binds ATP (By similarity).
Replication factor C subunit 4 (RFC4, UniProt P35249). The elongation of primed DNA templates by DNA polymerase delta and epsilon requires the action of the accessory proteins proliferating cell nuclear antigen (PCNA) and activator 1. This subunit may be involved in the elongation of the multiprimed DNA template.